A lipid-related gene of Rattus norvegicus (LIPID MAPS Proteome Database).

GO function: phosphoric ester hydrolase activity (IEA)
GO process: cardiac muscle hypertrophy in response to stress (IEA); phosphatidylinositol catabolic process (IEA); phosphatidylinositol-mediated signaling (IEA); regulation of protein kinase B signaling (IMP)
Domains: Inositol_phosphatase; SAC domain

This is Inpp5f, inositol polyphosphate-5-phosphatase F (Rattus norvegicus).